Organism: Escherichia coli (strain K12 / DH10B)

Member: Glucans biosynthesis protein C, gene mdoC (ECDH10B_1119), UniProt B1X9G1, EC 2.1.-.-
  Location: Cell membrane; Multi-pass membrane protein
  Function: Necessary for the succinyl substitution of periplasmic glucans. Could catalyze the transfer of succinyl residues from the cytoplasmic side of the membrane to the nascent glucan backbones on the periplasmic side of the membrane.
  Evidence for the pathway: by sequence model
Member: Glucans biosynthesis protein D, gene mdoD (ECDH10B_1552), UniProt B1XDD6
  Location: Periplasm
  Function: Probably involved in the control of the structural glucose backbone of osmoregulated periplasmic glucans (OPGs).
  Evidence for the pathway: by sequence model
Member: Glucans biosynthesis protein G, gene mdoG (ECDH10B_1120), UniProt B1X9G2
  Location: Periplasm
  Function: Involved in the biosynthesis of osmoregulated periplasmic glucans (OPGs).
  Evidence for the pathway: by sequence model

Pathway: osmoregulated periplasmic glucan (OPG) biosynthesis (glycan metabolism) in Escherichia coli (strain K12 / DH10B).
